Pathway: L-homocysteine biosynthesis
Organism: Streptomyces argillaceus

Class: Amino-acid biosynthesis

Sub-pathway: L-homocysteine from S-adenosyl-L-homocysteine
Step 1 of 1: Adenosylhomocysteinase, gene ahcY, UniProt Q936D6, EC 3.13.2.1
  S-adenosyl-L-homocysteine + H2O = L-homocysteine + adenosine [RHEA:21708]
  Cofactors: NAD(+)
  Location: Cytoplasm
  Function: May play a key role in the regulation of the intracellular concentration of adenosylhomocysteine.
  Evidence for the pathway: by sequence model
